Alteration, lipid metabolism leads to General Apoptosis
Key event relationship 3094, AOP-Wiki
Upstream event: Alteration, lipid metabolism
Downstream event: General Apoptosis

Taxa (evidence): human (high), rat (high)
Life stages: All life stages (high)
Sex: Unspecific (high)

Part of:
- Reactive Oxygen (ROS) formation leads to cancer via Peroxisome proliferation-activated receptor (PPAR) pathway (AOP 513)

Description:
Alteration of lipid metabolism leads to changes in cell lipid levels, structural changes in membranes (lipids are key components), and changes in signaling pathways affecting gene and protein expression (Huang and Freter, 2015). Loss of plasma membrane integrity due to disruptions to lipid metabolism results in cellular processes identifying cells as damaged, triggering apoptosis pathways. Oxidation of fatty acids can lead to increases of reactive oxygen species (ROS), creating an additional stress disrupting the cellular environment. As lipids represent a diverse class of molecules, and the basic building blocks for many biologically important compounds, disruption of lipid function will eventually lead to damaged cells and cell death via apoptosis.

Evidence collection:
This KER was identified as part of an Environmental Protection Agency effort to represent putative AOPs from peer-reviewed literature which were heretofore unrepresented in the AOP-Wiki. Support for this KER is referenced in publications cited in the originating work of Jeong and Choi (2020).

Biological plausibility:
The biological plausibility linking alterations in lipid metabolism to apoptosis is moderate. Disruption of lipid metabolism via stressors has been shown to lead to apoptosis, particularly through resulting loss of plasma membrane integrity.

Empirical evidence:
See Huang and Freter (2015) for review of the relationship between lipid metabolism and apoptosis.
Species | Duration | Dose | Alteration lipid metabolism? | General Apoptosis? | Summary | Citation
Lab rats (Rattus norvegicus) | 4 hours | Injection exposure of methamphetamine. | Yes | Yes | In rats, methamphetamine exposure induced expression genes that control lipid metabolism and apoptosis. | Cadet et al. (2010)
Human (Homo sapiens) | 48 hours | In vitro exposure of 50-300 uM CPI-613. | Yes | Yes | Human pancreatic cells exposed to PPAR antagonist compounds repressed lipid metabolism and triggered apoptosis. | Gao et al. (2020)
Mussel (Mytilus galloprovincialis) | 7 days | Aquatic exposure of 0.5, 5, 50 ug/L of <100, 100-1000 um polyethylene and polystyrene microplastics | Yes | Yes | Mussels showed altered gene expression of genes associated with lipid metabolism and apoptosis. | Avio et al. (2015)

Taxonomic applicability:
Life Stage: The life stage applicable to this key event relationship is all life stages.
Sex: This key event relationship applies to both males and females.
Taxonomic: This key event relationship appears to be present broadly, with representative studies on mammals (humans, lab mice, lab rats).

References:
Avio, C.G., Gorbi, S., Milan, M., Benedetti, M., Fattorini, D., D’Errico, G., Pauletto, M., Bargelloni, L., and Regoli, F. 2015. Pollutants bioavailability and toxicological risk from microplastics to marine mussels. Environmental Pollutants 198: 211-222.
Cadet, J.L., Jayanthi, S., McCoy, M.T., Beauvais, G., and Cai, N.S. 2010. Dopamine D1 receptors, regulation of gene expression in the brain, and neurogeneration. CNS Neurological Disorders - Drug Targets 9: 526-538.
Gao, L., Xu, Z., Huang, Z., Tang, Y., Yang, D., Huang, J., He, L., Liu, M., Chen, Z., and Teng, Y. 2020. CPI-613 rewires lipid metabolism to enhance pancreatic cancer apoptosis via the AMPK-ACC signaling. 39: 73.
Huang, C. and Freter, C. 2015. Lipid metabolism, apoptosis and cancer therapy. International Journal of Molecular Sciences 16: 924-949.